MNXR117194: tRNA (cytosine38-C5)-methyltransferase

Reaction: S-adenosyl-L-homocysteine (MNXM1102167) + a 5-methylcytosine38 in tRNA (MNXM14904) + H(+) (MNXM1) = S-adenosyl-L-methionine (MNXM1363767) + a cytosine38 in tRNA (MNXM17027)
Mass and charge balanced.
Compounds:
- S-adenosyl-L-homocysteine (MNXM1102167; chebi:57856), C14H20N6O5S, charge 0, SMILES NC1=NC=NC2=C1N=CN2[C@@H]1O[C@H](CSCC[C@H]([NH3+])C(=O)[O-])[C@@H](O)[C@H]1O
- a 5-methylcytosine38 in tRNA (MNXM14904; metacycM:5-Methylcytosine-38-in-tRNAs), C10H13N3O11P2*2, charge -2, SMILES [*]OP(=O)([O-])OC[C@H]1O[C@@H](N2C=C(C)C(N)=NC2=O)[C@H](O)[C@@H]1OP(=O)([O-])O[*]
- H(+) (MNXM1; mnx:PROTON), H, charge 1, SMILES [H+]
- S-adenosyl-L-methionine (MNXM1363767; chebi:59789), C15H23N6O5S, charge 1, SMILES C[S+](CC[C@H]([NH3+])C(=O)[O-])C[C@H]1O[C@@H](N2C=NC3=C2N=CN=C3N)[C@H](O)[C@@H]1O
- a cytosine38 in tRNA (MNXM17027; metacycM:Cytosine-38-in-tRNAs), C9H11N3O11P2*2, charge -2, SMILES [*]OP(=O)([O-])OC[C@H]1O[C@@H](N2C=CC(N)=NC2=O)[C@H](O)[C@@H]1OP(=O)([O-])O[*]
EC numbers: 2.1.1.204 (tRNA (cytosine(38)-C(5))-methyltransferase)

The same reaction in each source database:
- MetaCyc RXN-11855: S-adenosyl-L-methionine + a cytosine38 in tRNA => a 5-methylcytosine38 in tRNA + S-adenosyl-L-homocysteine + H+
- ModelSEED rxn22195 (tRNA (cytosine38-C5)-methyltransferase; DNMT2 (gene name); RXN-11855.c; S-adenosyl-L-methionine:tRNA (cytosine38-C5)-methyltransferase; TRDMT1 (gene name); hDNMT2 (gene name)): S-Adenosyl-L-methionine + Cytosine-38-in-tRNAs = S-Adenosyl-homocysteine + H+ + 5-Methylcytosine-38-in-tRNAs
